Relations of Homo sapiens TLR1 in Comparative Toxicogenomics Database, through Pathway Commons
Gene-to-gene relations here were derived automatically, often by joining two papers through a shared chemical. They need not mean that one gene acts on the other.

TLR1 is affected by 2,3,7,8-tetrachlorodibenzodioxine [PMID 17101203]; 2-palmitoylglycerol [PMID 37199045]; 3,3',5,5'-tetrabromobisphenol A [PMID 25461914]; Arsenic [PMID 27838757]; BKM120 [PMID 36139627]; CGP 52608 [PMID 28238834]; N(alpha)-methyl-L-tryptophan [PMID 31054353]; Resveratrol [PMID 23452621]; aflatoxin B1 [PMID 20106945]; all-trans-retinoic acid [PMID 33167477]; benzene [PMID 33064461]; benzo[a]pyrene [PMID 27901495]; bisphenol A [PMID 31352104, 31715268]; butanal [PMID 26079696]; butyric acid [PMID 15196572]; cadmium atom [PMID 33559965]; cisplatin [PMID 27594783]; curcumin [PMID 23452621]; cyclosporin A [PMID 20106945]; deoxynivalenol [PMID 26763390, 35307453]; dioxygen [PMID 23452621]; formaldehyde [PMID 23649840]; genistein [PMID 23452621]; metformin [PMID 29309887]; methotrexate [PMID 21678067].
TLR1 is affected by nickel atom [PMID 23195993, 24768652, 25583101]; o-anisidine [PMID 28089782]; paclitaxel [PMID 29309887]; paracetamol [PMID 22230336]; rifampicin [PMID 24552687]; silicon dioxide [PMID 25351596, 25895662]; silver molecular entity [PMID 30096344]; sotorasib [PMID 36139627]; trametinib [PMID 36139627]; urethane [PMID 28818685]; valproic acid [PMID 29154799].
TLR1 is in a complex with RORA.